E330034G19Rik (MGI:MGI:2145557)
Organism: Mus musculus
Type: Gene Ontology causal activity model

Annotated activities:
- E330034G19Rik acts causally upstream of or within positive regulation of proteasomal ubiquitin-dependent protein catabolic process [direct assay: PMID 23429752]
- E330034G19Rik has protein binding; input Pomp [physical interaction: PMID 23429752]
Other statements:
- E330034G19Rik (located in cytoplasm) [direct assay: PMID 23429752]
- E330034G19Rik (located in nucleus) [direct assay: PMID 23429752]